# Meprobamate (JAN/USP/INN)
KEGG drug D00376
Also called: Equanil (TN); Miltown (TN)

## Properties
* Formula: C9H18N2O4
* Exact mass: 218.1267
* Mol weight: 218.25

## Efficacy
* Antianxiety, Sedative-hypnotic

## Pathways of the targets
* Neuroactive ligand-receptor interaction (hsa04080)
* GABAergic synapse (hsa04727)

## Class
* Neuropsychiatric agent
* DG01567  GABA-A receptor agonist
* DG02007  Antianxiety, carbamate derivatives

## Classification
* Anatomical Therapeutic Chemical (ATC) classification > N NERVOUS SYSTEM > N05 PSYCHOLEPTICS > N05B ANXIOLYTICS > N05BC Carbamates > N05BC01 Meprobamate
* USP drug classification > Anxiolytics > Anxiolytics, Other > Meprobamate
* Drug groups > Neuropsychiatric agent > DG01567  GABA-A receptor agonist
* Drug groups > Neuropsychiatric agent > DG02007  Antianxiety, carbamate derivatives
* Target-based classification of drugs > Ion channels > Ligand-gated ion channels > GABA (ionotropic) > GABR
* Narcotics and psychotropics in Japan [br08308.html] > Psychotropics by Cabinet order Article 3 (78 substances)

## Comment
* Carbamate derivative
* ATC code: N05BC01
* Product: D00376<US>

## Cross-references
* CAS: 57-53-4
* PubChem: 7847442
* ChEBI: 6761
* LigandBox: D00376
* NIKKAJI: J4.475J
